Relations of Homo sapiens N-acetyl-L-glutamate(2-) in HumanCyc, through Pathway Commons
The pairs below are inferred automatically from reactions and complexes. Any citations are for those, not for the pair itself.

N-acetyl-L-glutamate(2-) is produced from L-glutamate(1-) [PMID 12459178]; acetyl-CoA(4-) [PMID 12459178].